TRNA-queuosine biosynthesis in Borrelia turicatae (strain 91E135)

Class: tRNA modification

Member: Queuine tRNA-ribosyltransferase, gene tgt (BT0809), UniProt A1R0N4, EC 2.4.2.29
  7-aminomethyl-7-carbaguanine + guanosine(34) in tRNA = 7-aminomethyl-7-carbaguanosine(34) in tRNA + guanine [RHEA:24104]
  Cofactors: Zn(2+)
  Function: Catalyzes the base-exchange of a guanine (G) residue with the queuine precursor 7-aminomethyl-7-deazaguanine (PreQ1) at position 34 (anticodon wobble position) in tRNAs with GU(N) anticodons (tRNA-Asp, -Asn, -His and -Tyr). Catalysis occurs through a double-displacement mechanism. The nucleophile active site attacks the C1' of nucleotide 34 to detach the guanine base from the RNA, forming a covalent enzyme-RNA intermediate. The proton acceptor active site deprotonates the incoming PreQ1, allowing a nucleophilic attack on the C1' of the ribose to form the product. After dissociation, two additional enzymatic reactions on the tRNA convert PreQ1 to queuine (Q), resulting in the hypermodified nucleoside queuosine (7-(((4,5-cis-dihydroxy-2-cyclopenten-1-yl)amino)methyl)-7-deazaguanosine).
  Evidence for the pathway: by sequence model
